Organism: Arabidopsis thaliana
Source: AraCyc PMN 17

Reactions in order:
1. H+ + sulfate + ATP <=> adenosine 5'-phosphosulfate + pyrophosphate (EC 2.7.7.4)
   enzyme: ATP sulfurylase, encoded by APS3 (AT4G14680.1)
   enzyme: sulfate adenylyltransferase, encoded by APS2 (AT1G19920)
   enzyme: sulfate adenylyltransferase, encoded by APS1 (AT3G22890); evidence: PMID 8058839. Note: APS1 is primarily recognized for catalyzing the first step in the essential sulfur assimilatory pathway in Arabidopsis thaliana col [PMID 8058839]. However, it has also been shown that over-expression of this enzyme can also lead to increased selenate reduction both in Arabidopsis thaliana col and in Brassica juncea [PMID 9880353, 15941393].
2. adenosine 5'-phosphosulfate + ATP => H+ + 3'-phosphoadenylyl-sulfate + ADP (EC 2.7.1.25)
   enzyme: APS kinase, encoded by AT4G39940; evidence: PMID 11488606. Note: APS kinases are small diffusible proteins. All APS kinases that had been studied in vitro exhibited a very high substrate affinity for APS with a Km in the micromolar range. APS kinases are substrate inhibited by APS. Plant APS kinases differ from those of bacteria or fungal by their high contents of cysteine residues. The Arabidopsis genome contains four APS kinases, two of them have been shown functional active. However, since they are both predicted to be located in the plastid, where the product PAPS has an unknown function. PAPS are sulfate donors in sulfation reactions which occur in the cytoplasm. Sulfate esters include such as sulfated flavonols, glucosinolates, plant steroids and phytosulfokines. In vitro assay of the Arabidopsis Akn1 APS kinase showed that thioredoxin is an essential activator. The Arabidopsis Akn1 and Akn2 interact with each other in a yeast two-hybrid system, and possibly form a heterodimer.
   enzyme: APS kinase, encoded by AT2G14750; activated by a thioredoxin; inhibited by ATP (uncompetitive); evidence: PMID 11488606. Note: APS kinases are small diffusible proteins. All APS kinases that had been studied in vitro exhibited a very high substrate affinity for APS with a Km in the micromolar range. APS kinases are substrate inhibited by APS. Plant APS kinases differ from those of bacteria or fungal by their high contents of cysteine residues. The Arabidopsis genome contains four APS kinases, two of them have been shown functional active. However, since they are both predicted to be located in the plastid, where the product PAPS has an unknown function. PAPS are sulfate donors in sulfation reactions which occur in the cytoplasm. Sulfate esters include such as sulfated flavonols, glucosinolates, plant steroids and phytosulfokines. In vitro assay of the Arabidopsis Akn1 APS kinase showed that thioredoxin is an essential activator. The Arabidopsis Akn1 and Akn2 interact with each other in a yeast two-hybrid system, and possibly form a heterodimer.
   enzyme: adenylyl-sulfate kinase, encoded by AT5G67520, AT3G03900
3. 3'-phosphoadenylyl-sulfate + a reduced thioredoxin => adenosine 3',5'-bisphosphate + sulfite + an oxidized thioredoxin + 2 H+ (EC 1.8.4.8)
   enzyme: phosphoadenylyl-sulfate reductase (thioredoxin), encoded by APR2 (AT1G62180)
4. sulfite + 6 reduced ferredoxin [iron-sulfur] cluster + 8 H+ => hydrogen sulfide + 6 oxidized ferredoxin [iron-sulfur] cluster + 3 H2O (EC 1.8.7.1)
   enzyme: sulfite reductase, encoded by SIR (AT5G04590.1)

Genes (9): APS3, APS2, APS1, AKN2, APK, APK4, APK3, APR2, SIR

Pathway name: assimilatory sulfate reduction IV

Identifier: PWY1ZNC-1
Pathway class: Assimilatory Sulfate Reduction
References: PMID 860983, 14627706, 2821345, 8117661

Summary:
General Background Sulfur is an essential nutrient for all life forms. Plants, fungi, and many bacteria reduce inorganic sulfate to sulfide to cover their need for the element. Before the sulfur can be assimilated into biosynthetic pathways it needs to be reduced to hydrogen sulfide. Pathways catalyzing the reduction of sulfate to sulfide for the purpose of incorporation into newly synthesized molecules are called pathways of assimilatory sulfate reduction. In addition, certain organisms can use sulfate as an alternative electron acceptor in the absence of oxygen. Pathways of sulfate reduction for the purpose of energy production are called pathways of dissimilatory sulfate reduction. The reduction of sulfate to sulfite requires two electrons at a standard redox potential (E0') of -516 mV, which is too high for physiological electron carriers [PMID 860983]. The problem is solved by the activation of the sulfate, by forming a mixed anhydride between phosphate and sulfate as in adenosine 5'-phosphosulfate (APS) or 3'-phosphoadenylyl-sulfate (PAPS). This linkage lowers the potential to E0' = -60 mV, which is easilly covered by thiols or pyrimidine nucleotides [PMID 14627706]. About This Pathway In many bacteria and lower eukaryotes, assimilatory sulfate reduction proceeds via activation of sulfate to APS by the enzyme EC 2.7.7.4 (also known as ATP sulfurylase). This enzyme has an unfavorable equilibrium (Keq ~ 10^-7 M) in the direction of APS formation, and it has been postulated that the reaction is driven by the hydrolysis of PPi by a ubiquitous inorganic pyrophosphatase [PMID 2821345]. In Escherichia coli it was found that the enzymes couples the formation of APS to hydrolysis of GTP [PMID 8117661]. Following sulfate activation, the pathway consists of phosphorylation of APS to PAPS, which is catalyzed by EC 2.7.1.25 (APS kinase), reduction to sulfite, which is catalyzed by the thioredoxin (or glutaredoxin)-dependent EC 1.8.4.8 (PAPS reductase), and a final reduction of sulfite to sulfide, catalyzed by EC 1.8.7.1.
